Reaction: 2 H(+) + 3-oxo-5,6-didehydrosuberyl-CoA + NADPH = NADP(+) + 3-oxo-5,6-dehydrosuberyl-CoA semialdehyde + H2O
Mass and charge balanced.
Compounds:
- H(+) (MNXM1; mnx:PROTON), H, charge 1, SMILES [H+]
- 3-oxo-5,6-didehydrosuberyl-CoA (MNXM735195; chebi:63255), C29H39N7O20P3S, charge -5, SMILES CC(C)(COP(=O)([O-])OP(=O)([O-])OC[C@H]1O[C@@H](N2C=NC3=C2N=CN=C3N)[C@H](O)[C@@H]1OP(=O)([O-])[O-])[C@@H](O)C(=O)NCCC(=O)NCCSC(=O)CC(=O)CC=CCC(=O)[O-]
- NADPH (MNXM738702; chebi:57783), C21H26N7O17P3, charge -4, SMILES NC(=O)C1=CN([C@@H]2O[C@H](COP(=O)([O-])OP(=O)([O-])OC[C@H]3O[C@@H](N4C=NC5=C4N=CN=C5N)[C@H](OP(=O)([O-])[O-])[C@@H]3O)[C@@H](O)[C@H]2O)C=CC1
- NADP(+) (MNXM5; chebi:58349), C21H25N7O17P3, charge -3, SMILES NC(=O)C1=CC=C[N+]([C@@H]2O[C@H](COP(=O)([O-])OP(=O)([O-])OC[C@H]3O[C@@H](N4C=NC5=C4N=CN=C5N)[C@H](OP(=O)([O-])[O-])[C@@H]3O)[C@@H](O)[C@H]2O)=C1
- 3-oxo-5,6-dehydrosuberyl-CoA semialdehyde (MNXM733565; chebi:63257), C29H40N7O19P3S, charge -4, SMILES CC(C)(COP(=O)([O-])OP(=O)([O-])OC[C@H]1O[C@@H](N2C=NC3=C2N=CN=C3N)[C@H](O)[C@@H]1OP(=O)([O-])[O-])[C@@H](O)C(=O)NCCC(=O)NCCSC(=O)CC(=O)CC=CCC=O
- H2O (WATER; mnx:WATER), H2O, charge 0, SMILES [H]O[H]

The same reaction in each source database:
- KEGG: 3-Oxo-5,6-dehydrosuberyl-CoA semialdehyde + NADP+ + H2O <=> 3-Oxo-5,6-dehydrosuberyl-CoA + NADPH + H+
- MetaCyc: 3-oxo-5,6-didehydrosuberyl-CoA semialdehyde + NADP+ + H2O => 3-oxo-5,6-didehydrosuberyl-CoA + NADPH + 2 H+
- Rhea: 3-oxo-5,6-dehydrosuberyl-CoA semialdehyde + NADP(+) + H2O = 3-oxo-5,6-didehydrosuberyl-CoA + NADPH + 2 H(+)
- ModelSEED: H2O + NADP + 3-Oxo-5,6-dehydrosuberyl-CoA semialdehyde = NADPH + 2 H+ + 3-Oxo-5,6-dehydrosuberyl-CoA

Names: 3-oxo-5,6-dehydrosuberyl-CoA semialdehyde:NADP+ oxidoreductase; 3-oxo-5,6-dehydrosuberyl-CoA semialdehyde dehydrogenase; R09820; paaZ (gene name)
EC numbers: 1.17.1.7 (Transferred entry: 1.2.1.91); 1.2.1.91 (3-oxo-5,6-dehydrosuberyl-CoA semialdehyde dehydrogenase)
Source identifiers: KEGG R09820, MetaCyc RXNMETA-12672, Rhea 31747, ModelSEED rxn16661
MetaNetX MNXR113223
